Znrf2 (MGI:MGI:1196246)
GO-CAM causal activity model. Organism: Mus musculus.

Annotated activities:
- Znrf2 has ubiquitin protein ligase activity [sequence orthology: PMID 22797923]
Other statements:
- Znrf2 (located in cytoplasm) [sequence orthology: PMID 22797923]
- Znrf2 (located in cytoplasmic vesicle membrane) [sequence orthology: PMID 22797923]
- Znrf2 (located in plasma membrane) [sequence orthology: PMID 22797923]
- Znrf2 (part of protein-containing complex) [sequence orthology: PMID 22797923]